Reaction: ATP + NH3 + Undecaprenyl-diphospho-N-acetylmuramoyl-(N-acetylglucosamine)-L-alanyl-D-glutamyl-L-lysyl-D-alanyl-D-alanine <-> ADP + Phosphate + Undecaprenyl-diphospho-N-acetylmuramoyl-(N-acetylglucosamine)-L-alanyl-D-glutaminyl-L-lysyl-D-alanyl-D-alanine (SABIO-RK)